IPA further clusters the biological functions that may be exerted by each sub-network of transcriptional regulators to find a common regulatory-function network
Association between different levels of lipid metabolism-related enzymes and fatty acid synthase in Wilms’ tumor. Xiaoqing Wang, et al. Int J Oncol. 2020 Feb;56(2):568-580. PMC6959468, F7

IPA further clusters the biological functions that may be exerted by each sub-network of transcriptional regulators to find a common regulatory-function network. The important role of FASN in the overall regulatory network is through its involvement in processes including cell migration, cell proliferation and tumor necrosis, and its association with a variety of signaling pathways. IPA, Ingenuity Pathway Analysis; FASN, fatty acid synthase.

Possible Homo sapiens genes, matched automatically to the figure's text: ERG, PRKAA2, DBNL
